RHEA:56324: methylphosphotriester-DNA--[protein]-cysteine S-methyltransferase

Enzyme classification: EC 2.1.1.n11, methylphosphotriester-DNA--[protein]-cysteine S-methyltransferase
Equation: (2'-deoxyribonucleoside 5'-methylphosphotriester)-DNA + L-cysteinyl-[protein] = 2'-deoxyribonucleotide-DNA + S-methyl-L-cysteinyl-[protein] + H(+)
Left side:
- (2'-deoxyribonucleoside 5'-methylphosphotriester)-DNA: GENERIC:14463; reactive part a methylphosphotriester deoxyribonucleoside residue (CHEBI:140286)
- L-cysteinyl-[protein]: GENERIC:10131; reactive part L-cysteine residue (CHEBI:29950)
Right side:
- 2'-deoxyribonucleotide-DNA: GENERIC:14462; reactive part a deoxyribonucleotide residue (CHEBI:140284)
- S-methyl-L-cysteinyl-[protein]: GENERIC:10132; reactive part S-methyl-L-cysteine residue (CHEBI:82612)
- H(+) [hydron]: CHEBI:15378; formula H, charge 1; SMILES [H+]
Reaction SMILES (left to right): *O[C@H]1C[C@H](*)O[C@@H]1COP(*)(=O)OC.*N[C@@H](CS)C(*)=O>>*O[C@H]1C[C@H](*)O[C@@H]1COP(*)(=O)[O-].*N[C@@H](CSC)C(*)=O.[H+]
Status: approved, chemically balanced.
Cross-references: EcoCyc RXN-17823; MetaCyc RXN-17823

Enzymes curated in Swiss-Prot (4 proteins, 4 organisms):
- Bacillus subtilis (strain 168): adaA, Bifunctional transcriptional activator/DNA repair enzyme AdaA (P19219; experimental; PMID:3100503)
- Escherichia coli (strain K12): ada, Bifunctional transcriptional activator/DNA repair enzyme Ada (P06134; experimental; PMID:2987862)
- Mycobacterium tuberculosis (strain ATCC 25618 / H37Rv): alkA, Probable bifunctional transcriptional activator/DNA repair enzyme AlkA (P9WJW3)
- Mycobacterium tuberculosis (strain CDC 1551 / Oshkosh): alkA, Probable bifunctional transcriptional activator/DNA repair enzyme AlkA (P9WJW2)

Literature: PMID:19920061, PMID:2987862, PMID:3100503
